MNXR194399: reaction in the MetaNetX namespace

Reaction: chrodrimanin C + H(+) + O2 + NADPH = chrodrimanin H + NADP(+) + H2O
Mass and charge balanced.
Compounds:
- chrodrimanin C (MNXM1119463; chebi:156412), C25H32O5, charge 0, SMILES C[C@@H]1CC2=C3C[C@H]4[C@@]5(C)CCC(=O)C(C)(C)[C@@H]5CC[C@]4(C)OC3=CC(O)=C2C(=O)O1
- H(+) (MNXM1; mnx:PROTON), H, charge 1, SMILES [H+]
- O2 (MNXM735438; chebi:15379), O2, charge 0, SMILES O=O
- NADPH (MNXM738702; chebi:57783), C21H26N7O17P3, charge -4, SMILES NC(=O)C1=CN([C@@H]2O[C@H](COP(=O)([O-])OP(=O)([O-])OC[C@H]3O[C@@H](N4C=NC5=C4N=CN=C5N)[C@H](OP(=O)([O-])[O-])[C@@H]3O)[C@@H](O)[C@H]2O)C=CC1
- chrodrimanin H (MNXM1119467; chebi:156416), C25H32O6, charge 0, SMILES C[C@@H]1CC2=C3C[C@H]4[C@@]5(C)CCC(=O)C(C)(C)[C@@H]5C[C@H](O)[C@]4(C)OC3=CC(O)=C2C(=O)O1
- NADP(+) (MNXM5; chebi:58349), C21H25N7O17P3, charge -3, SMILES NC(=O)C1=CC=C[N+]([C@@H]2O[C@H](COP(=O)([O-])OP(=O)([O-])OC[C@H]3O[C@@H](N4C=NC5=C4N=CN=C5N)[C@H](OP(=O)([O-])[O-])[C@@H]3O)[C@@H](O)[C@H]2O)=C1
- H2O (WATER; mnx:WATER), H2O, charge 0, SMILES [H]O[H]

The same reaction in each source database:
- Rhea 65272: chrodrimanin C + NADPH + O2 + H(+) = chrodrimanin H + NADP(+) + H2O
